Anti-Inflammatory Effect of Smilax china L. Extract on LPS-Stimulated THP-1 via Downregulation of MAPK and NFKB Signaling Pathway
The Anti-Inflammatory Effect of Smilax china L. Extract on LPS-Stimulated THP-1 via Downregulation of MAPK and NF-κB Signaling Pathway. Siyi Jiang, et al. Evid Based Complement Alternat Med. 2021;2021:9958808. PMC8610668, F10

Graphical abstract. The ES was prepared using ethanol extraction and macroporous adsorption resin purification. The components of ES were identified by UPLC-QTOF-MS/MS. The anti-inflammatory effect of ES was associated with the inhibition of IL-1β, IL-6, and TNF-α via negative regulation of MAPK and NF-κB signaling pathways in LPS-induced THP-1 cells.
